Reaction: Zymosterol <-> 5alpha-Cholesta-7,24-dien-3beta-ol (SABIO-RK)

Homo sapiens: cholestenol Delta-isomerase (EC 5.3.3.5).
  Zymosterol => 5alpha-Cholesta-7,24-dien-3beta-ol; rate law Michaelis-Menten; recombinant; pH 7.5, 37 °C; kcat 0.423 s^-1, concentration(unknown compound) 1 mg/ml, concentration(Zymosterol) 5e-06 to 0.0002 M, Km(Zymosterol) 4.98e-05 ± 1.8e-06 M, Vmax 7.667e-09 ± 1.333e-09 mol s^-1 g^-1, Keq 13.5
  5alpha-Cholesta-7,24-dien-3beta-ol => Zymosterol; rate law Michaelis-Menten; recombinant; pH 7.5, 37 °C; Vmax 5.667e-10 ± 3e-10 mol s^-1 g^-1, concentration(5alpha-Cholesta-7,24-dien-3beta-ol) 5e-06 to 0.0001 M, Km(5alpha-Cholesta-7,24-dien-3beta-ol) 6.61e-05 ± 3.1e-06 M, concentration(unknown compound) 1 mg/ml
  Zymosterol => 5alpha-Cholesta-7,24-dien-3beta-ol; rate law Competitive inhibition; recombinant; pH 7.5, 37 °C; Ki(Cholesterol) 0.00062 M, concentration(unknown compound) 1 mg/ml, concentration(Zymosterol) 5e-06 to 0.0002 M, concentration(Cholesterol) 5e-06 to 0.0002 M, Vmax 7.667e-09 ± 1.333e-09 mol s^-1 g^-1, kcat 0.423 s^-1, Km(Zymosterol) 4.98e-05 ± 1.8e-06 M
  Zymosterol => 5alpha-Cholesta-7,24-dien-3beta-ol; rate law Competitive inhibition; recombinant; pH 7.5, 37 °C; concentration(Zymosterol) 5e-06 to 0.0002 M, Km(Zymosterol) 4.98e-05 ± 1.8e-06 M, Ki(25-Azacholesterol) 2.1e-05 M, kcat 0.423 s^-1, concentration(25-Azacholesterol) 5e-06 to 0.0002 M, concentration(unknown compound) 1 mg/ml, Vmax 7.667e-09 ± 1.333e-09 mol s^-1 g^-1
  Zymosterol => 5alpha-Cholesta-7,24-dien-3beta-ol; rate law Competitive inhibition; recombinant; pH 7.5, 37 °C; concentration(unknown compound) 1 mg/ml, concentration(Zymosterol) 5e-06 to 0.0002 M, Vmax 7.667e-09 ± 1.333e-09 mol s^-1 g^-1, Km(Zymosterol) 4.98e-05 ± 1.8e-06 M, kcat 0.423 s^-1, concentration(Tridemorph) 5e-07 to 5e-06 M, Ki(Tridemorph) 1e-06 M
  Zymosterol => 5alpha-Cholesta-7,24-dien-3beta-ol; rate law Competitive inhibition; recombinant; pH 7.5, 37 °C; Vmax 7.667e-09 ± 1.333e-09 mol s^-1 g^-1, concentration(Emopamil) 5e-07 to 5e-06 M, Ki(Emopamil) 2e-06 M, kcat 0.423 s^-1, concentration(Zymosterol) 5e-06 to 0.0002 M, Km(Zymosterol) 4.98e-05 ± 1.8e-06 M, concentration(unknown compound) 1 mg/ml
  Zymosterol => 5alpha-Cholesta-7,24-dien-3beta-ol; rate law Competitive inhibition; recombinant; pH 7.5, 37 °C; kcat 0.423 s^-1, Vmax 7.667e-09 ± 1.333e-09 mol s^-1 g^-1, concentration(unknown compound) 1 mg/ml, concentration(Tamoxifen) 5e-07 to 5e-06 M, concentration(Zymosterol) 5e-06 to 0.0002 M, Ki(Tamoxifen) 1e-06 M, Km(Zymosterol) 4.98e-05 ± 1.8e-06 M
  Zymosterol => 5alpha-Cholesta-7,24-dien-3beta-ol; rate law Competitive inhibition; recombinant; pH 7.5, 37 °C; kcat 0.423 s^-1, concentration(unknown compound) 1 mg/ml, concentration(Ketoconazole) 5e-06 to 0.0002 M, concentration(Zymosterol) 5e-06 to 0.0002 M, Vmax 7.667e-09 ± 1.333e-09 mol s^-1 g^-1, Km(Zymosterol) 4.98e-05 ± 1.8e-06 M, Ki(Ketoconazole) 0.000156 M
  Zymosterol => 5alpha-Cholesta-7,24-dien-3beta-ol; rate law Michaelis-Menten; recombinant; pH 7.5, 37 °C; concentration(Zymosterol) 5e-06 to 0.0002 M, Vmax 4.05e-06 mol s^-1 g^-1, Km(Zymosterol) 5e-05 M, kcat 0.423 s^-1
  Zymosterol => 5alpha-Cholesta-7,24-dien-3beta-ol; rate law Michaelis-Menten; recombinant; pH 7.5, 37 °C; Vmax 9.5e-08 mol s^-1 g^-1, Km(Zymosterol) 2.5e-05 M, concentration(unknown compound) 1 mg/ml, concentration(Zymosterol) 5e-06 to 0.0002 M
Rattus norvegicus: cholestenol Delta-isomerase (EC 5.3.3.5).
  Zymosterol => 5alpha-Cholesta-7,24-dien-3beta-ol; rate law Michaelis-Menten; recombinant; pH 7.4, 37 °C; concentration(Zymosterol) 0 to 5e-05 M, Km(Zymosterol) 5.55e-05 M, Vmax 6.9e-07 mol s^-1 g^-1
Rattus norvegicus: cholestenol Delta-isomerase (EC 5.3.3.5), Ebp (Q9JJ46). Source: Microsomal enzymes of cholesterol biosynthesis from lanosterol. Solubilization and purification of steroid 8-isomerase (PMID 2422166).
  Zymosterol => 5alpha-Cholesta-7,24-dien-3beta-ol; tissue liver; inhibited by Hg2+; specific enz. activity 2.889e-09 mol s^-1 g^-1, concentration(Hg2+) 0.003 M, concentration(Zymosterol) 5e-05 M